Organism: Homo sapiens
Source: GPCRdb, functional category of intercellular communication
Parent category: receptor

Members (2):
1. CMKLR1, CMKLR2

Category: class a rhodopsin protein chemerin receptor